ESCRT-I complex subunit VPS37
KEGG ortholog K12185
Symbol: VPS37

[Pathways]
- Endocytosis (map04144)

[Diseases]
- Hereditary spastic paraplegia (H00266)
- Williams-Beuren syndrome (H01439)

[Functional classification]
- KEGG Orthology (KO) > Brite Hierarchies > Protein families: genetic information processing > Membrane trafficking
- KEGG Orthology (KO) > Brite Hierarchies > Protein families: signaling and cellular processes > Exosome
- Membrane trafficking > Endosome - Lysosome transport > Endosomal sorting complexes required for transport (ESCRT) > ESCRT-I complex
- Exosome > Exosomal proteins > Exosomal proteins of other body fluids (saliva and urine)
- Exosome > Exosomal proteins > Exosomal proteins of colorectal cancer cells

[Genes in model organisms]
- Homo sapiens (human): VPS37A, VPS37D, VPS37C, VPS37B
- Mus musculus (house mouse): Vps37c, Vps37d, Vps37b, Vps37a
- Drosophila melanogaster (fruit fly): Vps37B, Vsp37A
- Caenorhabditis elegans (nematode): vps-37
- Arabidopsis thaliana (thale cress): AT2G36680, VPS37-1
- Rattus norvegicus (rat): Vps37c, Vps37b, Vps37a, Vps37d
- Danio rerio (zebrafish): vps37d, vps37a, vps37ba, vps37bb, vps37c
- Oryza sativa japonica (Japanese rice): 4331873, 4333290

[References]
- Bache KG et al. The growth-regulatory protein HCRP1/hVps37A is a subunit of mammalian ESCRT-I and mediates receptor down-regulation. Mol Biol Cell 15:4337-46 (2004) doi:10.1091/mbc.E04-03-0250
